After TCR stimulation, two signaling pathways are induced via 3,4,5-triphosphate (IP3) and diacylglycerol (DAG)
Unraveling the Role of Reactive Oxygen Species in T Lymphocyte Signaling. Karsten Gülow, et al. Int J Mol Sci. 2024 Jun;25(11). PMC11172744, F7

After TCR stimulation, two signaling pathways are induced via 3,4,5-triphosphate (IP3) and diacylglycerol (DAG). The IP3-dependent pathway leads to Ca2+ release into the cytosol, activating NF-AT. The DAG-dependent pathway activates PKCθ and induces an oxidative signal via Complex I and III of the mitochondrial electron transport chain (ETC). Additionally, the MAPK signaling pathway is induced via PKCθ. The oxidative signal originating from mitochondrial ETC amplifies the MAPK signaling pathway and activates the redox-sensitive transcription factors AP1, NF-κB, and Nrf2. AP1 and NF-κB, together with NF-AT, create the minimal requirement for T cell activation. Conversely, Nrf2, by inducing antioxidant proteins, contributes to the control and potential termination of the oxidative signal. The figure was created with BioRender.com Oxidative signals in T cells are essential for the initiation of a T cell immune response. Several publications and data have addressed the induction of oxidative signals by TCR stimulation and the mechanisms by which these signals are generated. However, the role of co-stimulation in oxidative signaling is not well understood. This represents a knowledge gap that urgently needs to be investigated in detail

Candidate Homo sapiens genes, from OCR of the figure and alias matching: ZAP70, LAT, PLCG1, ADPGK, GPD2
